MNXR120200: reaction in the MetaNetX namespace

Reaction: L-threonine (MNXM142) + 2-acetamido-2-deoxy-beta-uronatemannosyl-(beta1->4)-2,3-diacetamido-2,3-dideoxy-beta-D-uronateglucosyl-(1->3)-N-acetyl-alpha-D-glucosaminyl-(C55 omega-saturated dolichyl phosphate) (MNXM147717) = 6-(L-threonyl)-2-acetamido-2-deoxy-beta-uronatemannosyl-(1->4)-2,3-diacetamido-2,3-dideoxy-beta-D-uronateglucosyl-(1->3)-N-acetyl-alpha-D-glucosaminyl-(C55 omega-saturated dolichyl phosphate) (MNXM147858) + H2O (WATER)
Mass and charge balanced.

The same reaction in each source database:
- MetaCyc RXN-16572: 2-acetamido-2-deoxy-beta-uronatemannosyl-(beta1->4)-2,3-diacetamido-2,3-dideoxy-beta-D-uronateglucosyl-(1->3)-N-acetyl-alpha-D-glucosaminyl-(C55 omega-saturated dolichyl phosphate) + L-threonine => 6-(L-threonyl)-2-acetamido-2-deoxy-beta-uronatemannosyl-(1->4)-2,3-diacetamido-2,3-dideoxy-beta-D-uronateglucosyl-(1->3)-N-acetyl-alpha-D-glucosaminyl-(C55 omega-saturated dolichyl phosphate) + H2O
- ModelSEED rxn47927: L-Threonine + 2-acetamido-2-deoxy-beta-uronatemannosyl-(beta1->4)-2,3-diacetamido-2,3-dideoxy-beta-D-uronateglucosyl-(1->3)-N-acetyl-alpha-D-glucosaminyl-(C55 omega-saturated dolichyl phosphate) = H2O + 6-(L-threonyl)-2-acetamido-2-deoxy-beta-uronatemannosyl-(1->4)-2,3-diacetamido-2,3-dideoxy-beta-D-uronateglucosyl-(1->3)-N-acetyl-alpha-D-glucosaminyl-(C55 omega-saturated dolichyl phosphate)
